MNXR199276: trehalose monomycolate:AGP 5-mycolyltransferase

Reaction: alpha,alpha-trehalose + mAGP = Trehalose monomycolate + AGP
Not balanced or not checked.
Compounds:
- alpha,alpha-trehalose (MNXM1364185; chebi:16551), C12H22O11, charge 0, SMILES OC[C@H]1O[C@H](O[C@H]2O[C@H](CO)[C@@H](O)[C@H](O)[C@H]2O)[C@H](O)[C@@H](O)[C@@H]1O
- mAGP (MNXM1565563; keggC:C22879)
- Trehalose monomycolate (MNXM1562575; keggC:C22876), C22H38O13*2, charge 0, SMILES [*]CCCCC(O)C(CCC[*])C(=O)OC[C@H]1O[C@H](O[C@H]2O[C@H](CO)[C@@H](O)[C@H](O)[C@H]2O)[C@H](O)[C@@H](O)[C@@H]1O
- AGP (MNXM1565541; keggC:C17481)
EC numbers: 2.3.1.-

The same reaction in each source database:
- KEGG R13278 (trehalose monomycolate:AGP 5-mycolyltransferase): Trehalose monomycolate + AGP <=> alpha,alpha-Trehalose + mAGP
